MNXR114684: reaction in the MetaNetX namespace

Reaction: Reduced acceptor (MNXM1102419) + 3,6,8-Trihydroxy-2-naphthoate (MNXM166107) + O2 (MNXM735438) = 3,6,7,8-Tetrahydroxy-2-naphthoate (MNXM164201) + Acceptor (MNXM8975) + H2O (WATER)
Not balanced or not checked.
Compounds:
- Reduced acceptor (MNXM1102419; keggC:C00030)
- 3,6,8-Trihydroxy-2-naphthoate (MNXM166107; keggC:C21320), C11H8O5, charge 0, SMILES O=C(O)C1=CC2=C(O)C=C(O)C=C2C=C1O
- O2 (MNXM735438; chebi:15379), O2, charge 0, SMILES O=O
- 3,6,7,8-Tetrahydroxy-2-naphthoate (MNXM164201; keggC:C21321), C11H8O6, charge 0, SMILES O=C(O)C1=CC2=C(O)C(O)=C(O)C=C2C=C1O
- Acceptor (MNXM8975; keggC:C00028)
- H2O (WATER; mnx:WATER), H2O, charge 0, SMILES [H]O[H]
EC numbers: 1.14.-.-

The same reaction in each source database:
- KEGG R11387: 3,6,8-Trihydroxy-2-naphthoate + Reduced acceptor + Oxygen <=> 3,6,7,8-Tetrahydroxy-2-naphthoate + Acceptor + H2O
